Possible schematic model of SNIPER(TACC3)‐induced death in cancer cells
SNIPER(TACC3) induces cytoplasmic vacuolization and sensitizes cancer cells to Bortezomib. Nobumichi Ohoka, et al. Cancer Sci. 2017 May;108(5):1032-1041. PMC5448626, F7

Possible schematic model of SNIPER(TACC3)‐induced death in cancer cells. SNIPER(TACC3) induces APC/CCDH1‐mediated ubiquitylation and proteasomal degradation of TACC3 protein, which results in activation of caspases and apoptosis in some cancer cells (right pathway). SNIPER(TACC3) also induces XIAP‐mediated ubiquitylation and causes accumulation of ubiquitylated protein aggregates, resulting in cytoplasmic vacuolization. Then, a large population of cancer cells appears to undergo PLCD (left pathway).

Candidate Homo sapiens genes, from OCR of the figure and alias matching: XIAP, APC, TACC3, CDH1, XBP1
Candidate Mus musculus genes, from OCR of the figure and alias matching: Xiap, Apc, Tacc3, Cdh1, Xbp1
